8-O-methyl-fusarubinlactone (cpd34995) in ModelSEED biochemistry

formula C16H14O8, charge 0, mass 334.282; SMILES COc1cc(OC)c2c(c1O)C(=O)C1=C(C(=O)OC(C)(O)C1)C2=O; InChIKey AMGBYYVWJBYSHU-UHFFFAOYSA-N

MetaCyc CPD-18197

Formed in:
- 8-O-methylanhydrofusarubinlactol => 8-O-methyl-fusarubinlactone (rxn42164)
Consumed in:
- 8-O-methyl-fusarubinlactone => H+ + 8-O-methyl-13-carboxynorjavanicin (rxn47110)